irigenin
Homo sapiens, Comparative Toxicogenomics Database, MeSH C509874

Interactions in context:
- irigenin inhibits the reaction [TNF protein results in decreased expression of ACAN mRNA] (PMID 34600870)
- irigenin inhibits the reaction [TNF protein results in decreased expression of ACAN protein] (PMID 34600870)
- irigenin inhibits the reaction [TNF protein results in increased activity of and results in increased cleavage of CASP3 protein] (PMID 34600870)
- irigenin inhibits the reaction [TNF protein results in increased expression of CASP3 mRNA] (PMID 34600870)
- irigenin inhibits the reaction [TNF protein results in decreased expression of COL2A1 mRNA] (PMID 34600870)
- irigenin inhibits the reaction [TNF protein results in decreased expression of COL2A1 protein] (PMID 34600870)
- irigenin inhibits the reaction [TNF protein results in increased expression of MMP13 mRNA] (PMID 34600870)
- irigenin inhibits the reaction [TNF protein results in increased expression of MMP13 protein] (PMID 34600870)
- irigenin inhibits the reaction [TNF protein results in increased expression of MMP2 mRNA] (PMID 34600870)
- irigenin inhibits the reaction [TNF protein results in increased expression of MMP2 protein] (PMID 34600870)
- irigenin inhibits the reaction [TNF protein results in increased expression of MMP3 mRNA] (PMID 34600870)
- irigenin inhibits the reaction [TNF protein results in increased expression of MMP3 protein] (PMID 34600870)
- irigenin inhibits the reaction [TNF protein results in increased expression of MMP9 mRNA] (PMID 34600870)
- irigenin inhibits the reaction [TNF protein results in increased expression of MMP9 protein] (PMID 34600870)

Effects on cell and tissue processes:
- irigenin inhibits the reaction [TNF protein results in increased apoptotic process], in Nucleus Pulposus, Cells, Cultured (PMID 34600870)
- irigenin inhibits the reaction [TNF protein results in decreased cellular metabolic process], in Nucleus Pulposus, Cells, Cultured (PMID 34600870)
